Transcription factor: BACH1 (BTB domain and CNC homolog 1)
Species: Homo sapiens
Database: OmniPath curated transcription factor targets

Targets, with the resources that list them (4):
- GAPDH (glyceraldehyde-3-phosphate dehydrogenase): CollecTRI, SIGNOR; PMID 31257027
- HK2 (hexokinase 2): CollecTRI, SIGNOR; PMID 31257027
- HMOX1 (heme oxygenase 1): CollecTRI, DoRothEA, DoRothEA-A, ExTRI, GEREDB, NTNU.Curated, PAZAR, SIGNOR, TRRUST; PMID 12356737, 12511571, 14580148, 14747657, 15233805, 17257585, 17409198, 17942419 and 14 more
- MMP1 (matrix metallopeptidase 1): CollecTRI, DoRothEA, TRRUST; PMID 21873975
